FPL 55712
Cavia porcellus, Comparative Toxicogenomics Database, MeSH C006312

FPL 55712 results in decreased activity of protein:
- ALOX5 (PMID 2724698)

Interactions in context:
- FPL 55712 inhibits the reaction [Leukotriene D4 binds to and results in increased activity of CYSLTR1 protein] (PMID 9620942)

Effects on cell and tissue processes:
- FPL 55712 inhibits the reaction [[Ovalbumin results in increased susceptibility to Indomethacin] which results in increased smooth muscle contraction], in Trachea, Muscle, Smooth (PMID 7257821)
- FPL 55712 inhibits the reaction [[Ovalbumin results in increased susceptibility to Tartrazine] which results in increased smooth muscle contraction], in Trachea, Muscle, Smooth (PMID 7257821)
